# IscR regulon

Organism: Idiomarina baltica OS145
Source: RegPrecise 3
Regulator type: Transcription factor
Regulation mode: activator (repressor)
Size: 10 genes in 3 operons
Method: comparative genomics reconstruction; positions are relative to the first gene's start codon

Regulated operons:
- sufB-sufC-sufD-sufS-sufA-sufT-sufE. Site: AAAGTTGAGTGTTTTACTCGGGTAT at -65 (score 5.8). Genes: sufB (OS145_02725): Iron-sulfur cluster assembly protein SufB; sufC (OS145_02730): Iron-sulfur cluster assembly ATPase protein SufC; sufD (OS145_02735): Iron-sulfur cluster assembly protein SufD; sufS (OS145_02740): Cysteine desulfurase (EC 2.8.1.7), SufS subfamily; sufA (OS145_02745): Iron binding protein SufA for iron-sulfur cluster assembly; sufT (OS145_02750): Iron sulfur cluster assembly protein SufT; sufE (OS145_02755): Sulfur acceptor protein SufE for iron-sulfur cluster assembly.
- nfuA. Site: AAAACCTAGTAAATTACTCAAGTAT at -40 (score 5.2). Genes: nfuA (OS145_02245): NfuA Fe-S protein maturation.
- iscR-iscS. Site: ATACTTGACTAATTTAGTCGGAAAA at -75 (score 6.6). Genes: iscR (OS145_04890): Iron-sulfur cluster regulator IscR; iscS (OS145_04885): Cysteine desulfurase (EC 2.8.1.7), IscS subfamily.

Biological process: Iron-sulfur cluster biogenesis
Effector: Iron-sulfur cluster redox state
Regulator family: Rrf2
Regulator locus tag: OS145_04890
Regulog: IscR - Alteromonadales
